Reaction: 4-nitroaniline + 5-D-(5/6)-5-C-(Hydroxymethyl)-2,6-dihydroxycyclohex-2-en-1-one = 4-nitrophenyl-3-ketovalidamine
Mass and charge balanced.
Compounds:
- 4-nitroaniline (MNXM2087; chebi:17064), C6H6N2O2, charge 0, SMILES NC1=CC=C([N+](=O)[O-])C=C1
- 5-D-(5/6)-5-C-(Hydroxymethyl)-2,6-dihydroxycyclohex-2-en-1-one (MNXM735176; keggC:C04815), C7H10O4, charge 0, SMILES O=C1C(O)=CC[C@H](CO)[C@H]1O
- 4-nitrophenyl-3-ketovalidamine (MNXM4694; chebi:15984), C13H16N2O6, charge 0, SMILES O=C1[C@@H](O)[C@@H](NC2=CC=C([N+](=O)[O-])C=C2)C[C@H](CO)[C@H]1O

The same reaction in each source database:
- KEGG: 4-Nitrophenyl-3-ketovalidamine <=> 4-Nitroaniline + 5-D-(5/6)-5-C-(Hydroxymethyl)-2,6-dihydroxycyclohex-2-en-1-one

Names: 4-nitrophenyl-3-ketovalidamine 4-nitroaniline-lyase; 3-ketovalidoxylamine C-N-lyase
EC numbers: 4.3.3.1 (3-ketovalidoxylamine C-N-lyase)
Source identifiers: KEGG R04367
MetaNetX MNXR148689
